Automatic matches of the figure's words to Homo sapiens gene names (unchecked): SUV39H1, DHFR, CDK6, CDK4

Caption: A. Diagram showing related genes association in the cell signaling pathway. In NPCs, hypoxia condition enhances the expression of HIF1α and further up-regulate CLDN7➁, which consequently stimulates the expression of P18 ➂ and other downstream effectors. HIF1α also down-regulates CLDN1 ➀ potentially through CLDN7. There could be a feedback regulation between CLDN1 and CLDN7: CLDN7 positively regulates CLDN1 ➃, whilst CLDN1 negatively modulates the expression of CLDN7 as a negative feedback loop ➄. B-M. RT-PCR and western bloting analysis to reveal the interactions between HIF1α, CLDN1, CLDN7 and P18. (B) Quantification analysis showed that knock down HIF1α could down-regulate the mRNA expression of CLDN7 but promote CLDN1 up-regulation. Si-HIF1α can not directly affect the expression of P18. (C) Silencing CLDN1 enhanced the expression of CLDN7 and did not affect P18. In comparison, silencing CLDN7 down-regulated the expression of CLDN1 and P18. (D) Western blotting result showed that silencing HIF1α triggered down-regulation of HIF1α protein (D&L), up-regulation of claudin1 (E&L), and down-regulation of claudin7 (H&L). Silencing CLDN1 triggered down-regulation of claudin1 (I&M), and at the same time an up-regulation of claudin7 (F&M). In contrast, silencing CLDN7 greatly reduced claudin7 protein expression (J&M), and triggered a much reduced claudin1 (G&M) as well as P18 expression (K&M). Si-NC is the negative control of silencing the relative genes in CNE2. *: P<0.05, all data were compared to the control.
Paper: Cycling hypoxia affects cell invasion and proliferation through direct regulation of claudin1 / claudin7 expression, and indirect regulation of P18 through claudin7. Hong Liu, et al. Oncotarget. 2017 Feb 7;8(6):10298-10311. PMC5354660, Figure 5
Pathway figure: Cycling hypoxia affects cell invasion and proliferation through regulation of claudins
